A compound

Properties:
* Formula: C6H11NO3S
* Exact mass: 177.046
* Mol weight: 177.2214

This compound is Alliin.
KEGG compound C08265

Cross-references:
* CAS: 556-27-4
* PubChem: 10464
* ChEBI: 182413 2596
* KNApSAcK: C00001336
* NIKKAJI: J13.586K
